An enzyme class
Reactions measured:
- Coenzyme A + 1,2-Diacyl-sn-glycerol 3-phosphate <-> Acyl-CoA + 1-Acyl-sn-glycerol 3-phosphate
- 2,3-Dehydroacyl-CoA + 1-Acyl-sn-glycerol 3-phosphate <-> Coenzyme A + 1,2-Diacyl-sn-glycerol 3-phosphate
- Oleoyl-CoA + 1-Oleoyl-lysophosphatidate <-> Coenzyme A + Dioleoyl phosphatidic acid
- Arachidonyl-CoA + 1-Palmitoyl-2-lysophosphatidylinositol <-> Coenzyme A + 1-Palmitoyl-2-arachidonoyl phosphatidylinositol
- Oleoyl-CoA + 1-Palmitoyl-2-lysophosphatidylinositol <-> Coenzyme A + 1-Hexadecanoyl-2-(9Z-octadecenoyl)-sn-glycero-3-phospho-1'-myo-inositol
- Linoleoyl-CoA + 1-Palmitoyl-2-lysophosphatidylinositol <-> Coenzyme A + 1-Palmitoyl-2-linoleoyl phosphatidylinositol
- Stearoyl-CoA + 1-Palmitoyl-2-lysophosphatidylinositol <-> Coenzyme A + 1-Palmitoyl-2-stearoyl phosphatidylinositol
- Palmitoyl-CoA + 1-Palmitoyl-2-lysophosphatidylinositol <-> Coenzyme A + 1,2-Dipalmitoyl phosphatidylinositol
- Oleoyl-CoA + 1-Palmitoyl-2-lysophosphatidylglycerol <-> Coenzyme A + 1-Palmitoyl-2-oleoyl phosphatidylglycerol
- Linoleoyl-CoA + 1-Palmitoyl-2-lysophosphatidylglycerol <-> Coenzyme A + 1-Palmitoyl-2-linoleoyl phosphatidylglycerol
- Stearoyl-CoA + 1-Palmitoyl-2-lysophosphatidylglycerol <-> Coenzyme A + 1-Palmitoyl-2-stearoyl phosphatidylglycerol
- Palmitoyl-CoA + 1-Palmitoyl-2-lysophosphatidylglycerol <-> Coenzyme A + Dipalmitoyl phosphatidylglycerol
- Arachidonyl-CoA + 1-Palmitoylglycerol 3-phosphate <-> Coenzyme A + 1-Palmitoyl-2-arachidonyl-sn-glycerol-3-phosphate

EC 2.3.1.51, 1-acylglycerol-3-phosphate O-acyltransferase (SABIO-RK enzyme)
Other names: acyl-CoA:1-acyl-sn-glycerol-3-phosphate 2-O-acyltransferase; 1-acyl-sn-glycero-3-phosphate acyltransferase; 1-acyl-sn-glycerol 3-phosphate acyltransferase; 1-acylglycero-3-phosphate acyltransferase; 1-acylglycerolphosphate acyltransferase; 1-acylglycerophosphate acyltransferase; lysophosphatidic acid-acyltransferase
Class: Transferases > Acyltransferases > Acyltransferases